Organism: Chlorobaculum parvum (strain DSM 263 / NCIMB 8327) (Chlorobium vibrioforme subsp. thiosulfatophilum)

Sub-pathway: glycine from L-serine
Step 1 of 1: Serine hydroxymethyltransferase, gene glyA (Cpar_1518), UniProt B3QPR3, EC 2.1.2.1
  (6R)-5,10-methylene-5,6,7,8-tetrahydrofolate + glycine + H2O = (6S)-5,6,7,8-tetrahydrofolate + L-serine [RHEA:15481]
  Cofactors: pyridoxal 5'-phosphate
  Location: Cytoplasm
  Evidence for the pathway: by sequence model

Pathway: glycine biosynthesis (amino-acid biosynthesis) in Chlorobaculum parvum (strain DSM 263 / NCIMB 8327) (Chlorobium vibrioforme subsp. thiosulfatophilum).
